An enzyme

Name of this enzyme: Transferred to 1.17.2.3
EC 1.2.2.3
Class: Oxidoreductases > Acting on the aldehyde or oxo group of donors > With a cytochrome as acceptor

Comment
Transferred entry: formate dehydrogenase (cytochrome-c-553). Now EC 1.17.2.3, formate dehydrogenase (cytochrome-c-553)

History
EC 1.2.2.3 created 1981, deleted 2017
